# STAG2
Type: protein
Organism: Homo sapiens
Identifier: Q8N3U4
Protein name: Cohesin subunit SA-2

Curated causal relations that act on it:
SSU72 (RNA polymerase II subunit A C-terminal domain phosphatase SSU72) up-regulates the activity of STAG2 by dephosphorylation at Ser1224 (PASIMDEsVLGVSMF).
  Evidence (PMID 20818333): Additional experiments revealed that Ssu72 directly interacts with Rad21 and SA2 in vitro and in vivo, and associates with sister chromatids in human cells. Interestingly, depletion or mutational inactivation of Ssu72 phosphatase activity caused the premature resolution of sister chromatid arm cohesion, whereas the overexpression of Ssu72 yielded high resistance to this resolution. anti‐phospho SA2 serine 1224

PLK1 (Serine/threonine-protein kinase PLK1) down-regulates the activity of STAG2 by dephosphorylation at Thr1109 (MWLSREQtLHTPVMM), Ser1137 (KRLRPEDsFMSVYPM), Ser1224 (PASIMDEsVLGVSMF).
  Evidence (PMID 15737063; Homo sapiens, HeLa cell): Two phosphorylation sites in Scc1 (Thr144 and Thr312) match the consensus proposed by Nakajima et al. [24]. These two sites, in addition to one in Scc1 (Ser454) and three in SA2 (Thr1109, Ser1137, and Ser1224) conform with the consensus proposed by Barr et al. [25]. These findings are consistent with the possibility that at least some of the sites in Scc1 and SA2 are directly phosphorylated by Plk1. Phosphorylation of SA2 Is Essential for the Dissociation of Cohesin from Chromosomes during Prophase and Prometaphase